PABPC4 (poly(A) binding protein, cytoplasmic 4 (inducible form))
Signalling relations curated in SPIKE. Organism: Homo sapiens.

- Interacts with: PHLDA1 (Y2H) [PMID 11369516, 17145710]; XRN1 (Y2H) [PMID 15231747]; PINX1 (IP) [PMID 17353931]; PPP2CB (IP) [PMID 17353931]; PPM1B (Y2H) [PMID 17145710, 17353931]; YWHAZ (Y2H) [PMID 15161933, 17145710, 17353931]; PUF60 (IP) [PMID 17353931]; IKBKE (Y2H) [PMID 17145710, 17353931]; HNF4A (Y2H) [PMID 17145710, 17353931]; ARF6 (Y2H) [PMID 17145710, 17353931]; SMAD9 (Y2H) [PMID 15231748]; CTBP2 (IP) [PMID 16713569]; TNFRSF10D (Y2H) [PMID 17145710, 17353931]